2-epi-valiolone synthase
Rhea reaction RHEA:49564

Enzyme classification: EC 4.2.3.155, 2-epi-valiolone synthase
Equation: D-sedoheptulose 7-phosphate = 2-epi-valiolone + phosphate
Left side:
- D-sedoheptulose 7-phosphate [sedoheptulose 7-phosphate(2−)]: CHEBI:57483; formula C7H13O10P, charge -2; SMILES O=C(CO)[C@@H](O)[C@H](O)[C@H](O)[C@H](O)COP(=O)([O-])[O-]
Right side:
- 2-epi-valiolone: CHEBI:131717; formula C7H12O6, charge 0; SMILES O=C1C[C@](O)(CO)[C@@H](O)[C@H](O)[C@@H]1O
- phosphate [hydrogenphosphate]: CHEBI:43474; formula HO4P, charge -2; SMILES O=P([O-])([O-])O
Reaction SMILES (left to right): O=C(CO)[C@@H](O)[C@H](O)[C@H](O)[C@H](O)COP(=O)([O-])[O-]>>O=C1C[C@](O)(CO)[C@@H](O)[C@H](O)[C@@H]1O.O=P([O-])([O-])O
Status: approved, chemically balanced.
Cross-references: MetaCyc RXN-17373; KEGG R11327

Enzymes curated in Swiss-Prot (2 proteins, 2 organisms):
- Actinosynnema mirum (strain ATCC 29888 / DSM 43827 / JCM 3225 / NBRC 14064 / NCIMB 13271 / NRRL B-12336 / IMRU 3971 / 101): Amir_2000, 2-epi-valiolone synthase (C6WFL3; experimental; PMID:22741921)
- Allostigmatella aurantiaca (strain DW4/3-1) (Stigmatella aurantiaca): STAUR_3140, 2-epi-valiolone synthase (Q08VU0; experimental; PMID:22741921)

Literature: PMID:22741921
